MNXR171193: reaction in the MetaNetX namespace

Reaction: 5'-ApG-3' + phosphate = 5'-pApG-3' + H2O
Mass and charge balanced.
Compounds:
- 5'-ApG-3' (MNXM166892; chebi:142753), C20H24N10O11P, charge -1, SMILES NC1=NC2=C(N=CN2[C@@H]2O[C@H](COP(=O)([O-])O[C@H]3[C@@H](O)[C@H](N4C=NC5=C4N=CN=C5N)O[C@@H]3CO)[C@@H](O)[C@H]2O)C(=O)N1
- phosphate (MNXM9; chebi:43474), HO4P, charge -2, SMILES [H]OP(=O)([O-])[O-]
- 5'-pApG-3' (MNXM746830; chebi:142752), C20H23N10O14P2, charge -3, SMILES NC1=NC2=C(N=CN2[C@@H]2O[C@H](COP(=O)([O-])O[C@H]3[C@@H](O)[C@H](N4C=NC5=C4N=CN=C5N)O[C@@H]3COP(=O)([O-])[O-])[C@@H](O)[C@H]2O)C(=O)N1
- H2O (WATER; mnx:WATER), H2O, charge 0, SMILES [H]O[H]

The same reaction in each source database:
- Rhea 58804: 5'-pApG-3' + H2O = 5'-ApG-3' + phosphate
